Pathway figure: Antidiabetic activity of avocado seeds (Persea americana Mill.) in diabetic rats via activation of PI3K/AKT signaling pathway
Paper: Antidiabetic activity of avocado seeds (Persea americana Mill.) in diabetic rats via activation of PI3K/AKT signaling pathway. Oluwafemi Adeleke Ojo, et al. Sci Rep. 2022;12:2919. PMC8861005, F7
Text mining of the figure suggests these Homo sapiens genes: TG, PCNA, BCL2, IRS1

Caption: Proposed mechanism of action of Persea americana seeds in diabetic rats on improving insulin binding and increasing glucose metabolism. P. americana, increases the PI3K/Akt, PCNA, and Bcl2 expression in the insulin signaling pathways. This leads to an increase in insulin sensitivity and a reduction in blood glucose.
